hsd3b1 (ZFIN:ZDB-GENE-081105-30)
GO-CAM causal activity model. Organism: Danio rerio.

Annotated activities:
- hsd3b1 has 3-beta-hydroxy-Delta5-steroid dehydrogenase (NAD+) activity [direct assay: PMID 25974401]
- hsd3b1 acts causally upstream of or within pigmentation [mutant phenotype: PMID 25974401]